Molecular mechanisms of HGF-c-Met-mediated signaling for inhibiting TLR4-mediated NFKB activation in macrophages
Improvement of Sepsis by Hepatocyte Growth Factor, an Anti-Inflammatory Regulator: Emerging Insights and Therapeutic Potential. Shinya Mizuno, et al. Gastroenterol Res Pract. 2012;2012:909350. PMC3299304, Figure 3

Molecular mechanisms of HGF-c-Met-mediated signaling for inhibiting TLR4-mediated NF-κB activation in macrophages. (a) HO-1-dependent pathway. HO-1 is upregulated at a downstream of TLR4 through the activation of transcriptional factors, such as Nrf2 or HIF-1. During heme metabolism by HO-1, carbon monoxide (CO), free iron and biliverdin are generated, and these products attenuate NF-κB activation (i.e., negative feedback system). In this process, c-Met signal enhances the HO-1 transcriptional pathway (1a) or stabilizes HO-1 from degradation (1b). Overall, HGF-mediated increases in HO-1 partially contribute to NF-κB inactivation (1c). (b) GSK3β-inactivated pathway. LPS-TLR4-mediated signaling leads to nuclear localization and activation of NF-κB via GSK3β activation pathway. In contrast, HGF-c-Met signaling elicits PI3K and AKT phosphorylation, and then GSK3β is inactivated. As a result, CBP, a coactivator of NF-κB, is sequestered from the p65 subunit of NF-κB, and transcription of inflammatory molecules, such as TNF-α, IL-6 and ICAM-1, is arrested.

Candidate Homo sapiens genes, from OCR of the figure and alias matching: HGF, TLR4, GSK3B, ICAM1
